Organism: Pseudomonas aeruginosa LESB58
EC: 2.3.1.15

Reactions catalysed
acyl-[acp]  + Glycerol 3-phosphate => a holo-[acyl-carrier protein] + Lysophosphatidic acid
Long-chain fatty acyl-CoA  + Glycerol 3-phosphate => Coenzyme A + Lysophosphatidic acid
Linoleoyl-CoA + Glycerol 3-phosphate => Coenzyme A + LysoPA(18:2(9Z,12Z)/0:0)
acyl-[acp]  + Glycerol 3-phosphate => a holo-[acyl-carrier protein] + LysoPA(18:2(9Z,12Z)/0:0)
Oleoyl-CoA + Glycerol 3-phosphate => Coenzyme A + LysoPA(18:1(9Z)/0:0)
acyl-[acp]  + Glycerol 3-phosphate => a holo-[acyl-carrier protein] + LysoPA(18:1(9Z)/0:0)
Tetradecanoyl-CoA  + Glycerol 3-phosphate => Coenzyme A + LysoPA(14:0/0:0)
acyl-[acp]  + Glycerol 3-phosphate => a holo-[acyl-carrier protein] + LysoPA(14:0/0:0)
9,10-Methylenetetradecanoyl-CoA + Glycerol 3-phosphate => Coenzyme A + LysoPA(15:0cycw5/0:0)
acyl-[acp]  + Glycerol 3-phosphate => a holo-[acyl-carrier protein] + LysoPA(15:0cycw5/0:0)
Palmityl-CoA + Glycerol 3-phosphate => Coenzyme A + LysoPA(16:0/0:0)
acyl-[acp]  + Glycerol 3-phosphate => a holo-[acyl-carrier protein] + LysoPA(16:0/0:0)
11,12-Methyleneoctadecanoyl-CoA + Glycerol 3-phosphate => Coenzyme A + LysoPA(19:0cycw7/0:0)
acyl-[acp]  + Glycerol 3-phosphate => a holo-[acyl-carrier protein] + LysoPA(19:0cycw7/0:0)
Palmitoleyl-CoA + Glycerol 3-phosphate => Coenzyme A + LysoPA(16:1(9Z)/0:0)
acyl-[acp]  + Glycerol 3-phosphate => a holo-[acyl-carrier protein] + LysoPA(16:1(9Z)/0:0)
9,10-Methylenehexadecanoyl-CoA + Glycerol 3-phosphate => Coenzyme A + LysoPA(17:0cycw7/0:0)
acyl-[acp]  + Glycerol 3-phosphate => a holo-[acyl-carrier protein] + LysoPA(17:0cycw7/0:0)
Glycerol 3-phosphate + acyl-[acp]  => a holo-[acyl-carrier protein]  + LysoPA(18:1(9Z)/0:0)
Glycerol 3-phosphate + Octadecenoyl-CoA (N-C18:1CoA) => LysoPA(18:1(9Z)/0:0) + Coenzyme A
Decanoyl-CoA + Glycerol 3-phosphate => Coenzyme A + LysoPA(10:0/0:0)
acyl-[acp]  + Glycerol 3-phosphate => a holo-[acyl-carrier protein] + LysoPA(10:0/0:0)
Stearoyl-CoA + Glycerol 3-phosphate => Coenzyme A + LysoPA(18:0/0:0)
acyl-[acp]  + Glycerol 3-phosphate => a holo-[acyl-carrier protein] + LysoPA(18:0/0:0)
Lauroyl-CoA + Glycerol 3-phosphate => Coenzyme A + LysoPA(12:0/0:0)
acyl-[acp]  + Glycerol 3-phosphate => a holo-[acyl-carrier protein] + LysoPA(12:0/0:0)
(9Z)-Nonadecenoyl-CoA + Glycerol 3-phosphate => Coenzyme A + LysoPA(19:1(9Z)/0:0)
acyl-[acp]  + Glycerol 3-phosphate => a holo-[acyl-carrier protein] + LysoPA(19:1(9Z)/0:0)
Pentadecanoyl-CoA + Glycerol 3-phosphate => Coenzyme A + LysoPA(15:0/0:0)
acyl-[acp]  + Glycerol 3-phosphate => a holo-[acyl-carrier protein] + LysoPA(15:0/0:0)
3-Hydroxydecanoyl-CoA + Glycerol 3-phosphate => Coenzyme A + LysoPA(10:0(3-OH)/0:0)
acyl-[acp]  + Glycerol 3-phosphate => a holo-[acyl-carrier protein] + LysoPA(10:0(3-OH)/0:0)
3-Hydroxydodecanoyl-CoA + Glycerol 3-phosphate => Coenzyme A + LysoPA(12:0(3-OH)/0:0)
acyl-[acp]  + Glycerol 3-phosphate => a holo-[acyl-carrier protein] + LysoPA(12:0(3-OH)/0:0)
3-Hydroxytetradecanoyl-CoA + Glycerol 3-phosphate => Coenzyme A + LysoPA(14:0(3-OH)/0:0)
acyl-[acp]  + Glycerol 3-phosphate => a holo-[acyl-carrier protein] + LysoPA(14:0(3-OH)/0:0)
Heptadecanoyl-CoA + Glycerol 3-phosphate => Coenzyme A + LysoPA(17:0/0:0)
acyl-[acp]  + Glycerol 3-phosphate => a holo-[acyl-carrier protein] + LysoPA(17:0/0:0)
cis-Vaccenoyl-CoA + Glycerol 3-phosphate => Coenzyme A + LysoPA(18:1(11Z)/0:0)
acyl-[acp]  + Glycerol 3-phosphate => a holo-[acyl-carrier protein] + LysoPA(18:1(11Z)/0:0)
Nonadecanoyl-CoA + Glycerol 3-phosphate => Coenzyme A + LysoPA(19:0/0:0)
acyl-[acp]  + Glycerol 3-phosphate => a holo-[acyl-carrier protein] + LysoPA(19:0/0:0)
10,11-Methyleneoctadecanoyl-CoA + Glycerol 3-phosphate => Coenzyme A + LysoPA(19:0cycw8/0:0)
acyl-[acp]  + Glycerol 3-phosphate => a holo-[acyl-carrier protein] + LysoPA(19:0cycw8/0:0)
Isononadecanoyl-CoA + Glycerol 3-phosphate => Coenzyme A + LysoPA(i-19:0/0:0)
acyl-[acp]  + Glycerol 3-phosphate => a holo-[acyl-carrier protein] + LysoPA(i-19:0/0:0)

Enzyme or complex: glycerol-3-phosphate acyltransferase (Glycerol-3-phosphate acyltransferase, plsB, UniProt B7V2U0)